A biochemical reaction

Equation
D-Alanine + L-Glutamine <=> Ammonia + gamma-L-Glutamyl-D-alanine

Compounds
Ammonia (C00014, NH3)
L-Glutamine (C00064, C5H10N2O3)
D-Alanine (C00133, C3H7NO2)
gamma-L-Glutamyl-D-alanine (C03738, C8H14N2O5)

Substrate-product pairs
D-Alanine / gamma-L-Glutamyl-D-alanine (RC00064)
Ammonia / L-Glutamine (RC02798)

The reaction described above: L-glutamine:D-alanine gamma-glutamyltransferase
KEGG reaction R01149

Enzymes
D-alanine gamma-glutamyltransferase (EC 2.3.2.14)

Cross-references
RHEA: 23559
